Relationship between the Pentose Phosphate Pathway and DNA damage and repair
Cell Metabolism and DNA Repair Pathways: Implications for Cancer Therapy. Thais Sobanski, et al. Front Cell Dev Biol. 2021;9:633305. PMC8021863, FIGURE 1

The relationship between the Pentose Phosphate Pathway and DNA damage and repair. The PPP comprises of two phases known as the oxidative and non-oxidative phases. The oxidative phase is responsible for the conversion of glucose-6-phosphate to ribose-5-phosphate, which releases NADPH to maintain the cellular redox balance and also reduces oxidative damage. In the non-oxidative phase, the activity of a key enzyme, G6PD is stimulated by ATM to promote the production of NADPH and nucleotide synthesis. The activation of G6PD is essential to maintain a reduced cellular environment and also synthesises nucleotide precursors for DNA damage repair. This figure was created with BioRender.com.

Possible Homo sapiens genes, matched automatically to the figure's text: G6PD
